MNXR165220: reaction in the MetaNetX namespace

Reaction: PMF (MNXM01) [side 1] + methylarsonous acid (MNXM732490) [side 2] = PMF (MNXM01) [side 2] + methylarsonous acid (MNXM732490) [side 1]
Mass and charge balanced. Transport between compartments.
Compounds:
- PMF (MNXM01; mnx:PMF), H, charge 1, SMILES [H+]
- methylarsonous acid (MNXM732490; chebi:17826), CH5AsO2, charge 0, SMILES [H]O[As](O[H])C([H])([H])[H]

The same reaction in each source database:
- MetaCyc RXN-21023: methylarsonous acid [inside] + H+ [outside] => methylarsonous acid [outside] + H+ [inside]
